Alanine drain in Arabidopsis thaliana
Subsystem of OptFlux repository model AraGEM, a genome-scale metabolic model of Arabidopsis thaliana. It holds 1 reaction.

1. Bc7
   L-Alanyl-tRNA_c [cytosol] → L-Alanine_biomass [biomass] + tRNA(Ala)_c [cytosol]